Possible Homo sapiens genes, matched automatically to the figure's text: LINP1, WRN, PNKP, XRCC4, LIG4, APLF, PAXX

Caption: DSB induction and NHEJ repair pathway: (a) DSB initiates phosphorylation by activated phophotidylinositol-3 kinase-like kinases (PIKKs) and phosphorylation of H2AX (γH2AX) for cascade signaling; (b) RNA polymerase I-based local transcription inhibition in the DSB proximity, RNA polymerase II activation for damage-induced RNA generation, and the recruitment of NHEJ or HR repair machinery; (c) KU heterodimer binding at broken ends for NHEJ repair initiation and deubiquitylation of the Ku80 subunit; (d) DNA-PKcs autophosphorylates and then phosphorylates LIG4. LINP1 and LRIK are non-coding RNAs that stabilize the KU–DNA complex; (e) recruitment of XLF, APLF, and PAXX; (f) end processing by Artemis nuclease and other end processing molecules, and gap filling by polymerases; (g) LIG4 ligate-processed ends assisted with XRCC4, PAXX and XLF.
Paper: Double-Stranded Break Repair in Mammalian Cells and Precise Genome Editing. Akhtar Ali, et al. Genes (Basel). 2022 May;13(5):737. PMC9142082, F1
Pathway figure: Double-Stranded Break Repair in Mammalian Cells and Precise Genome Editing
